Organism: Homo sapiens
Source: CORUM
Cell line: SCC9 cells
Purification: molecular sieving
Reference: PMID 22304920

Subunits (2):
- HK1 (hexokinase 1): Hexokinase-1
- VDAC1 (voltage dependent anion channel 1): Non-selective voltage-gated ion channel VDAC1

Complex: HK1-VDAC1 complex
Genotoxic stress enables ATF2 nuclear export and localization at the mitochondria, where it perturbs the HK1-VDAC1 complex.
Functions: cellular response to stress
